MNXR184217: 14-oxolanosterol deformylase

Reaction: formate + 4,4-dimethyl-5alpha-cholesta-8,14,24-trien-3beta-ol + Flavin + H2O = 32-oxolanosterol + Reduced flavin + O2
Not balanced or not checked.
Compounds:
- formate (MNXM39; chebi:15740), CHO2, charge -1, SMILES [H]C(=O)[O-]
- 4,4-dimethyl-5alpha-cholesta-8,14,24-trien-3beta-ol (MNXM726167; chebi:17813), C29H46O, charge 0, SMILES CC(C)=CCC[C@@H](C)[C@H]1CC=C2C3=C(CC[C@@]21C)[C@@]1(C)CC[C@H](O)C(C)(C)[C@@H]1CC3
- Flavin (MNXM729101; seedM:cpd11630), C12H9N4O2*, charge 0, SMILES [*]N1C2=CC(C)=C(C)C=C2N=C2C(=O)NC(=O)N=C21
- H2O (WATER; mnx:WATER), H2O, charge 0, SMILES [H]O[H]
- 32-oxolanosterol (MNXM6859; chebi:166681), C30H48O2, charge 0, SMILES CC(C)=CCC[C@@H](C)[C@H]1CC[C@@]2(C=O)C3=C(CC[C@]12C)[C@@]1(C)CC[C@H](O)C(C)(C)[C@@H]1CC3
- Reduced flavin (MNXM728242; seedM:cpd21035), C12H11N4O2*, charge 0, SMILES [*]N1C2=CC(C)=C(C)C=C2NC2C(=O)NC(=O)N=C21
- O2 (MNXM735438; chebi:15379), O2, charge 0, SMILES O=O

The same reaction in each source database:
- ModelSEED rxn41727 (14-oxolanosterol deformylase): O2 + Reduced flavin + 4,4-dimethyl-14alpha-formyl-5alpha-cholesta-8,24-dien-3beta-ol = H2O + Formate + 2 H+ + 4,4-Dimethyl-5alpha-cholesta-8,14,24-trien-3beta-ol + Flavin
